Helicobacter pylori infection
Key event 1412, AOP-Wiki

Level of organisation: Tissue
Downstream events: Increase, ammonium (NH4+)

Part of:
- Helicobacter pylori to gastric ulcer (AOP 229, as molecular initiating event)